Complex: ATG13-RB1CC1-ULK2 complex
Species: Homo sapiens
Database: CORUM
Synonyms: ULK2-ATG13-RB1CC1 complex; ULK2-ATG13-FIP200 complex
Functions: autophagy; autophagosome organization
Cell line: HEK293A cells
Purification: coimmunoprecipitation
Reference: PMID 18936157

Subunits (3):
- ATG13 (autophagy related 13): Autophagy-related protein 13
- RB1CC1 (RB1 inducible coiled-coil 1): RB1-inducible coiled-coil protein 1
- ULK2 (unc-51 like autophagy activating kinase 2): Serine/threonine-protein kinase ULK2
